GNB2: pathway-derived functional interactions
Reactome functional interaction network. Organism: Homo sapiens.

GNB2 acts on [catalysis] GRK2, GRK3.
GNB2 is acted on by [catalysis] GCG, GCGR, GRK5.
GNB2 is functionally linked, without direction, to [same complex, shared input] CCT2, CCT3, CCT4, CCT5, CCT6A, CCT7, CCT8, GNA11, GNA14, GNA15, GNAI1, GNAI2, GNAI3, GNAQ, GNG2, PDCL, PIK3R5, TCP1.
GNB2 is functionally linked, without direction, to [same complex] GNAS, GNG10, GNG11, GNG12, GNG13, GNG3, GNG4, GNG5, GNG7, GNG8, GNGT2, PTGER1.